Protocadherin-20 (gene PCDH20, UniProt Q8N6Y1, HMDBP07875, locus 13q21); also called Protocadherin-13

Organism: Homo sapiens
Location: Cell membrane; Single-pass type I membrane protein
General function: Involved in calcium ion binding
Specific function: Potential calcium-dependent cell-adhesion protein
Domains: Cadherin (PF00028)

Associated metabolites
Calcium

Gene Ontology
Component: cell part; membrane; plasma membrane
Function: ion binding; cation binding; metal ion binding; binding; calcium ion binding
Process: cellular process; cell adhesion; cell-cell adhesion; homophilic cell adhesion

References
PMID 15489334, PMID 17974005, PMID 16959974, PMID 15057823